Organism: Homo sapiens
Source: DisGeNet, disease

Members (11):
1. CD14, CSF3, DGAT1, GUCY2C, IFNA2, IL1A, IL1RN, LTF, MYO5B, PYY, SLC9A3

Category: Diarrhea